Reaction: H+ + NADPH + 3beta-Hydroxyandrost-5-en-17-one <-> NADP+ + Androst-5-ene-3beta,17alpha-diol (SABIO-RK)
MetaNetX Reaction: MNXR131724

Mus musculus: 3(or 17)alpha-hydroxysteroid dehydrogenase (EC 1.1.1.209), Akr1c21 (Q91WR5). Source: Characterization of two isoforms of mouse 3(17)alpha-hydroxysteroid dehydrogenases of the aldo-keto reductase family (PMID 15577209).
  - 3beta-Hydroxyandrost-5-en-17-one + NADPH + H+ => NADP+ + Androst-5-ene-3beta,17alpha-diol; tissue kidney; rate law Michaelis-Menten; recombinant; pH 7, 25 °C; concentration(NADPH) 0.0001 M, kcat/Km(3beta-Hydroxyandrost-5-en-17-one) 1.667e+05 M^-1 s^-1, Km(3beta-Hydroxyandrost-5-en-17-one) 4e-07 M, kcat 0.06833 s^-1
  - NADPH + 3beta-Hydroxyandrost-5-en-17-one + H+ => NADP+ + Androst-5-ene-3beta,17alpha-diol; tissue kidney; rate law Michaelis-Menten; recombinant; pH 7, 25 °C; Km(3beta-Hydroxyandrost-5-en-17-one) 4e-07 M, concentration(NADPH) 0.0001 M, kcat 0.09 s^-1, kcat/Km(3beta-Hydroxyandrost-5-en-17-one) 2.167e+05 M^-1 s^-1